Pathway figure: p53 dependent and independent tumor suppressive functions of ARF
Paper: Dynamics of ARF regulation that control senescence and cancer. Aram Ko, et al. BMB Rep. 2016;49(11):598-606. PMC5346319, F4
Text mining of the figure suggests these Homo sapiens genes: MDM2, CTBP1, ATR, CTBP2, ATM, WRN, E2F1, FOXM1, BCL6
Text mining of the figure suggests these Mus musculus genes: Mdm2, Ctbp1, Atr, Ctbp2, Atm, Myc, Wrn, E2f1, Hif1a, Foxm1, Bcl6

Caption: p53 dependent and independent tumor suppressive functions of ARF. ARF plays a key role in cellular senescence and tumorigenesis through activation of the p53 pathway. ARF binds and sequesters MDM2 in the nucleolus, leading to the activation of p53 in the nucleoplasm. p53 transcribes numerous target genes and activates cellular senescence or apoptosis. ARF also functions in a p53-independent manner through interaction with numerous target proteins. ARF regulates sumoylation, transcription activities, or protein turnover of target proteins, which lead to tumor suppression and senescence.
